PD (Pyrimidine dimers)
Signalling relations curated in SPIKE. Organism: Homo sapiens.
Pyrimidine dimers (cyclobutane dimer) are pairs of thymine and cytosine bases in DNA that arise via photochemical reactionsDavid S. Goodsell (2001). "The Molecular Perspective: Ultraviolet Light and Pyrimidine Dimers". The Oncologist 6 (3): 298-299.

Upstream: UV activates (+) PD [Zhang 2009, PMID 19234540]
Downstream: PD activates (+) DDB1-2 (XPE) by physical interaction, acting on DDB1 [Fitch 2003, PMID 12944386]
Downstream: PD activates (+) DNA helix distortion [Auclair 2009, PMID 19440044]
Downstream: PD activates (+) ERCC2 by physical interaction [Mathieu 2010, PMID 20876134]
Interacts with: CEP164 (CHIP) [PMID 19197159]; ERCC2 [PMID 20876134]